TAF4 (SGD:S000004607)
Organism: Saccharomyces cerevisiae S288C
Type: Gene Ontology causal activity model

Annotated activities:
- TAF4 has RNA polymerase II-specific DNA-binding transcription factor binding [direct assay: PMID 12501245]
- TAF4 has RNA polymerase II-specific DNA-binding transcription factor binding; input GAL4 [physical interaction: PMID 12501245]
- TAF4 has chromatin binding [direct assay: PMID 12600943]
- TAF4 acts in transcription by RNA polymerase II [direct assay: PMID 15448131]
Other statements:
- TAF4 (part of transcription factor TFIID complex) [direct assay: PMID 10788514]